MNXR116241: R602-RXN.c

Reaction: 4,4a-dihydroxy-dihydro-dibenzo-p-dioxin (MNXM10146) + NAD(+) (MNXM8) = NADH (MNXM10) + H(+) (MNXM1) + dibenzo-p-dioxin (MNXM6367) + O2 (MNXM735438)
Mass and charge balanced.
Compounds:
- 4,4a-dihydroxy-dihydro-dibenzo-p-dioxin (MNXM10146; metacycM:CPD-925), C12H10O4, charge 0, SMILES O[C@H]1C=CC=C2OC3=CC=CC=C3O[C@@]21O
- NAD(+) (MNXM8; chebi:57540), C21H26N7O14P2, charge -1, SMILES NC(=O)C1=CC=C[N+]([C@@H]2O[C@H](COP(=O)([O-])OP(=O)([O-])OC[C@H]3O[C@@H](N4C=NC5=C4N=CN=C5N)[C@H](O)[C@@H]3O)[C@@H](O)[C@H]2O)=C1
- NADH (MNXM10; chebi:57945), C21H27N7O14P2, charge -2, SMILES NC(=O)C1=CN([C@@H]2O[C@H](COP(=O)([O-])OP(=O)([O-])OC[C@H]3O[C@@H](N4C=NC5=C4N=CN=C5N)[C@H](O)[C@@H]3O)[C@@H](O)[C@H]2O)C=CC1
- H(+) (MNXM1; mnx:PROTON), H, charge 1, SMILES [H+]
- dibenzo-p-dioxin (MNXM6367; chebi:28891), C12H8O2, charge 0, SMILES C1=CC=C2OC3=C(C=CC=C3)OC2=C1
- O2 (MNXM735438; chebi:15379), O2, charge 0, SMILES O=O
EC numbers: 1.14.12; 1.14.12.-

The same reaction in each source database:
- MetaCyc R602-RXN: H+ + oxanthrene + dioxygen + NADH => 4,4a-dihydroxy-dihydro-dibenzo-p-dioxin + NAD+
- ModelSEED rxn20765 (R602-RXN.c): NADH + O2 + H+ + Dibenzo-p-dioxin = NAD + 4,4a-dihydroxy-dihydro-dibenzo-p-dioxin
